5-chloro-5-deoxy-D-ribonate (cpd23524) in ModelSEED biochemistry

formula C5H8ClO5, charge -1, mass 184.0; SMILES O=C([O-])[C@H](O)[C@H](O)[C@H](O)CCl; InChIKey IJQSOCFSKCENOW-BXXZVTAOSA-M

MetaCyc CPD-12673

Formed in:
- H2O + 5-chloro-5-deoxy-D-ribono-gamma-lactone => H+ + 5-chloro-5-deoxy-D-ribonate (rxn22071)
Consumed in:
- 5-chloro-5-deoxy-D-ribonate => H2O + 5-chloro-4-hydroxy-2-oxopentanoate (rxn22074, EC 4.2.1.-)